MZ-J-7-118
Homo sapiens, Comparative Toxicogenomics Database, MeSH C501461

Interactions in context:
- MZ-J-7-118 binds to and results in decreased activity of GHRHR protein (PMID 18629632)
